PIK3R1: innate immunity interactions
Curated in InnateDB. Organism: Homo sapiens.

- LYN and PTK2B physically associate with PIK3R1 (physical association). anti bait coimmunoprecipitation, macrophage, peripheral blood, PMID 18453587
- Phosphorylated Cd28 physically associates with PIK3R1 (physical association). pull down, T cell, T-lymphocyte cell line, PMID 9256472
- Phosphorylated Ctla4 physically associates with PIK3R1 (physical association; Ctla4 DNA). pull down, T cell, T-lymphocyte cell line, PMID 9256472